OPC4-trans-2-enoyl-CoA (cpd22985) in ModelSEED biochemistry

formula C35H50N7O18P3S, charge -4, mass 985.0; SMILES CC/C=C\C[C@@H]1C(=O)CC[C@@H]1C/C=C/C(=O)SCCNC(=O)CCNC(=O)[C@H](O)C(C)(C)COP(=O)([O-])OP(=O)([O-])OC[C@H]1O[C@@H](n2cnc3c(N)ncnc32)[C@H](O)[C@@H]1OP(=O)([O-])[O-]; InChIKey QSAQFDYWYNLXEC-GUQXGGMCSA-J

Synonyms: 3-oxo-2-(cis-2'-pentenyl)-cyclopentane-1-(E-buta-2-enoyl)-CoA

MetaCyc CPD-11526

Formed in:
- OPC4-3-hydroxyacyl-CoA <=> H2O + OPC4-trans-2-enoyl-CoA (rxn21068, EC 4.2.1.17)
- O2 + OPC4-CoA => H2O2 + OPC4-trans-2-enoyl-CoA (rxn21071, EC 1.3.3.6)
- OPC4-trans-2-enoyl-CoA [inside] <=> OPC4-trans-2-enoyl-CoA [outside] (rxn31943)
Consumed in:
- FADH2 + OPC4-trans-2-enoyl-CoA => FAD + OPC4-CoA (rxn32146, EC 1.3.3.6)